trans-9(S),10(S)-Dihydrodiolphenanthrene (cpd08280) in ModelSEED biochemistry

formula C14H12O2, charge 0, mass 212.0; SMILES O[C@H]1c2ccccc2-c2ccccc2[C@@H]1O; InChIKey MFXNBQWUTDDOKE-KBPBESRZSA-N

KEGG C11428

Formed in:
- H2O + Phenanthrene-9,10-oxide <=> trans-9(S),10(S)-Dihydrodiolphenanthrene (rxn03929, EC 3.3.2.-)
Consumed in:
- trans-9(S),10(S)-Dihydrodiolphenanthrene => H2O + 9-Phenanthrol (rxn07522)